MNXR197380: S-adenosyl-L-methionine:4-demethylpremithramycinone O-methyltransferase

Reaction: S-adenosyl-L-homocysteine (MNXM1102167) + Premithramycinone (MNXM1370634) + H(+) (MNXM1) = S-adenosyl-L-methionine (MNXM1363767) + 4-Demethylpremithramycinone (MNXM1370835)
Mass and charge balanced.
Compounds:
- S-adenosyl-L-homocysteine (MNXM1102167; chebi:57856), C14H20N6O5S, charge 0, SMILES NC1=NC=NC2=C1N=CN2[C@@H]1O[C@H](CSCC[C@H]([NH3+])C(=O)[O-])[C@@H](O)[C@H]1O
- Premithramycinone (MNXM1370634; seedM:cpd09136), C21H17O9, charge -1, SMILES CO[C@@H]1C(=O)C(C(C)=O)=C([O-])[C@@]2(O)C(=O)C3=C(C=C4C=C(O)C=C(O)C4=C3O)C[C@@H]12
- H(+) (MNXM1; mnx:PROTON), H, charge 1, SMILES [H+]
- S-adenosyl-L-methionine (MNXM1363767; chebi:59789), C15H23N6O5S, charge 1, SMILES C[S+](CC[C@H]([NH3+])C(=O)[O-])C[C@H]1O[C@@H](N2C=NC3=C2N=CN=C3N)[C@H](O)[C@@H]1O
- 4-Demethylpremithramycinone (MNXM1370835; seedM:cpd09135), C20H15O9, charge -1, SMILES CC(=O)C1=C([O-])[C@@]2(O)C(=O)C3=C(C=C4C=C(O)C=C(O)C4=C3O)C[C@H]2[C@H](O)C1=O
EC numbers: 2.1.1.-

The same reaction in each source database:
- ModelSEED rxn04547 (S-adenosyl-L-methionine:4-demethylpremithramycinone O-methyltransferase; R06715): S-Adenosyl-L-methionine + 4-Demethylpremithramycinone = S-Adenosyl-homocysteine + H+ + Premithramycinone
